NrdR regulon
Saccharopolyspora erythraea NRRL 2338, RegPrecise 3

Biological process: Deoxyribonucleotide biosynthesis
Effector: Deoxyribonucleotides
Regulator family: NrdR
Regulator locus tag: SACE_1763
Regulog: NrdR - Frankineae/Propionibacterineae/Pseudonocardiaceae
Regulator type: Transcription factor
Regulation mode: repressor
Size: 4 genes in 2 operons
Method: comparative genomics reconstruction; positions are relative to the first gene's start codon

Regulated operons:
- nrdR-nrdJ. Site: CCACAACATCTAGTAG at -139 (score 5.1). Genes: nrdR (SACE_1763): Ribonucleotide reductase transcriptional regulator NrdR; nrdJ (SACE_1764): Ribonucleotide reductase of class II (coenzyme B12-dependent) (EC 1.17.4.1) @ intein-containing.
- nrdA-nrdB. Site: ACCCAAGATGTAGTGT at -438 (score 5). Genes: nrdA (SACE_1283): Ribonucleotide reductase of class Ia (aerobic), alpha subunit (EC 1.17.4.1); nrdB (SACE_1282): Ribonucleotide reductase of class Ia (aerobic), beta subunit (EC 1.17.4.1).
